Pathway figure: A novel signaling network communication among RTKs, GPCRs, and the purinergic P2X7 receptor
Paper: Epidermal Growth Factor Facilitates Epinephrine Inhibition of P2X7-Receptor-Mediated Pore Formation and Apoptosis: A Novel Signaling Network. Liqin Wang, et al. Endocrinology. ;146(1):164-174. PMC2409054, Fig. 8
Possible Homo sapiens genes, matched automatically to the figure's text: PRKAR1A, PRKACA, PRKAR1B, PRKAR2B, PRKACB, PRKAR2A, EGF, PRKACG

Caption: A novel signaling network communication among RTKs, GPCRs, and the purinergic P2X7 receptor. In human cervical epithelial cells, EGF, acting via the MAPK cascade pathway, stimulates mitosis and proliferation. EGF also facilitates β2-adrenoceptor-dependent stimulation of deglycosylation and degradation of the P2X7 receptor. The effect of EGF involves attenuation of β2-adrenoceptor internalization by a PI3K-dependent mechanism and facilitated recycling of the β2-adrenoceptor by a PI3K-independent mechanism. The EGF effects on β2-adrenoceptor endocytosis and recycling would tend to up-regulate β2-adrenoceptor responsiveness by increasing the pool of the receptor that is available for activation upon ligand binding. The composite effects of EGF and epinephrine would tend to facilitate inhibition of P2X7 receptor-dependent pore formation and apoptosis. The combined EGF mitogenic and antiapoptotic effects would lead to an increase in cell number and to epithelial growth. PKA, Protein kinase A.
